MNXR130406: hydroxymethylglutaryl-CoA reductase

Reaction: NADH + (3S)-3-hydroxy-3-methylglutaryl-CoA + H(+) = CoA + (R)-mevaldate + NAD(+)
Mass and charge balanced.
Compounds:
- NADH (MNXM10; chebi:57945), C21H27N7O14P2, charge -2, SMILES NC(=O)C1=CN([C@@H]2O[C@H](COP(=O)([O-])OP(=O)([O-])OC[C@H]3O[C@@H](N4C=NC5=C4N=CN=C5N)[C@H](O)[C@@H]3O)[C@@H](O)[C@H]2O)C=CC1
- (3S)-3-hydroxy-3-methylglutaryl-CoA (MNXM1104235; chebi:43074), C27H39N7O20P3S, charge -5, SMILES CC(C)(COP(=O)([O-])OP(=O)([O-])OC[C@H]1O[C@@H](N2C=NC3=C2N=CN=C3N)[C@H](O)[C@@H]1OP(=O)([O-])[O-])[C@@H](O)C(=O)NCCC(=O)NCCSC(=O)C[C@@](C)(O)CC(=O)[O-]
- H(+) (MNXM1; mnx:PROTON), H, charge 1, SMILES [H+]
- CoA (MNXM727276; chebi:57287), C21H32N7O16P3S, charge -4, SMILES CC(C)(COP(=O)([O-])OP(=O)([O-])OC[C@H]1O[C@@H](N2C=NC3=C2N=CN=C3N)[C@H](O)[C@@H]1OP(=O)([O-])[O-])[C@@H](O)C(=O)NCCC(=O)NCCS
- (R)-mevaldate (MNXM732496; chebi:195523), C6H9O4, charge -1, SMILES C[C@@](O)(CC=O)CC(=O)[O-]
- NAD(+) (MNXM8; chebi:57540), C21H26N7O14P2, charge -1, SMILES NC(=O)C1=CC=C[N+]([C@@H]2O[C@H](COP(=O)([O-])OP(=O)([O-])OC[C@H]3O[C@@H](N4C=NC5=C4N=CN=C5N)[C@H](O)[C@@H]3O)[C@@H](O)[C@H]2O)=C1
EC numbers: 1.1.1.88 (hydroxymethylglutaryl-CoA reductase)

The same reaction in each source database:
- SABIO-RK 11312: NAD+ + Coenzyme A + Mevaldate = NADH + H+ + 3-Hydroxy-3-methylglutaryl-CoA
